RHEA:38115: 1-dodecanoylglycerol + (9Z)-octadecenoyl-CoA = 1-dodecanoyl-2-(9Z-octadecenoyl)-glycerol + CoA

Left side:
- 1-dodecanoylglycerol [1-monolauroylglycerol]: CHEBI:75539; formula C15H30O4, charge 0; SMILES CCCCCCCCCCCC(=O)OCC(O)CO
- (9Z)-octadecenoyl-CoA [oleoyl-CoA(4−)]: CHEBI:57387; formula C39H64N7O17P3S, charge -4; SMILES CCCCCCCC/C=C\CCCCCCCC(=O)SCCNC(=O)CCNC(=O)[C@H](O)C(C)(C)COP(=O)([O-])OP(=O)([O-])OC[C@H]1O[C@@H](n2cnc3c(N)ncnc32)[C@H](O)[C@@H]1OP(=O)([O-])[O-]
Right side:
- 1-dodecanoyl-2-(9Z-octadecenoyl)-glycerol [1-lauroyl-2-oleoylglycerol]: CHEBI:75579; formula C33H62O5, charge 0; SMILES CCCCCCCC/C=C\CCCCCCCC(=O)OC(CO)COC(=O)CCCCCCCCCCC
- CoA [coenzyme A(4−)]: CHEBI:57287; formula C21H32N7O16P3S, charge -4; SMILES CC(C)(COP(=O)([O-])OP(=O)([O-])OC[C@H]1O[C@@H](n2cnc3c(N)ncnc32)[C@H](O)[C@@H]1OP(=O)([O-])[O-])[C@@H](O)C(=O)NCCC(=O)NCCS
Reaction SMILES (left to right): CCCCCCCCCCCC(=O)OCC(O)CO.CCCCCCCC/C=C\CCCCCCCC(=O)SCCNC(=O)CCNC(=O)[C@H](O)C(C)(C)COP(=O)([O-])OP(=O)([O-])OC[C@H]1O[C@@H](N2C=NC3=C2N=CN=C3N)[C@H](O)[C@@H]1OP(=O)([O-])[O-]>>CCCCCCCC/C=C\CCCCCCCC(=O)OC(CO)COC(=O)CCCCCCCCCCC.CC(C)(COP(=O)([O-])OP(=O)([O-])OC[C@H]1O[C@@H](N2C=NC3=C2N=CN=C3N)[C@H](O)[C@@H]1OP(=O)([O-])[O-])[C@@H](O)C(=O)NCCC(=O)NCCS
Status: approved, chemically balanced.
Specific form of: a 1-acylglycerol + an acyl-CoA = a 1,2-diacylglycerol + CoA (RHEA:39943)

Enzymes curated in Swiss-Prot (5 proteins, 3 organisms):
- Mus musculus (Mouse): Mogat2, 2-acylglycerol O-acyltransferase 2 (Q80W94; physiological direction left-to-right; experimental; PMID:12730219); Mogat1, 2-acylglycerol O-acyltransferase 1 (Q91ZV4; physiological direction left-to-right; curator inference; PMID:12621063)
- Bos taurus (Bovine): MOGAT1, 2-acylglycerol O-acyltransferase 1 (Q70VZ7; physiological direction left-to-right; by similarity)
- Homo sapiens (Human): MOGAT2, 2-acylglycerol O-acyltransferase 2 (Q3SYC2; physiological direction left-to-right; curator inference; PMID:12621063); MOGAT1, 2-acylglycerol O-acyltransferase 1 (Q96PD6; physiological direction left-to-right; by similarity)

Literature: PMID:12621063, PMID:12730219
